Caption: Postulated pathway for the formation of naphthalene–DNA adducts (according to Saeed et al. 2009)
Paper: Naphthalene. Andrea Hartwig, et al. MAK Collect Occup Health Saf. 2025 Jun 30;10(2). PMC12462669, F1
Pathway figure: Postulated pathway for the formation of naphthalene–DNA adducts (according to Saeed et al. 2009)
